Type: protein
Organism: Homo sapiens

Curated causal relations that act on it:
ATM (Serine-protein kinase ATM) up-regulates the activity of [this protein] by phosphorylation at Ser520 (CRADELAsQDGR).
  Evidence (PMID 21460856; Homo sapiens, U2-OS cell): In the present study, we demonstrate that ataxia-telangiectasia mutated (ATM) directly phosphorylates and specifically regulates B56γ3, B56γ2 and B56δ, after DNA damage. We further show that phosphorylation of B56γ3 at Ser510 leads to an increase in B56γ3-PP2A complexes, and direction of PP2A phosphatase activity toward the substrate p53, activating its tumor-suppressive functions. we show that Ser510 phosphorylation significantly enhances the ability of B56γ3 to inhibit cell proliferation and anchorage-independent growth.

Regulated entity: PPP2R5C
Identifier: Q13362-1
Protein name: Serine/threonine-protein phosphatase 2A 56 kDa regulatory subunit gamma isoform